Decrease, Global DNA methylation leads to Increase, Caspase transcription
Key event relationship 2102, AOP-Wiki
Upstream event: Decrease, Global DNA methylation
Downstream event: Increase, Caspase transcription

Part of:
- DNA methyltransferase inhibition leading to population decline (1) (AOP 336)
- DNA methyltransferase inhibition leading to population decline (2) (AOP 337)